ubiquinol(10) (cpd25915) in ModelSEED biochemistry

formula C59H92O4, charge 0, mass 864.0; SMILES COc1c(O)c(C)c(C/C=C(\C)CC/C=C(\C)CC/C=C(\C)CC/C=C(\C)CC/C=C(\C)CC/C=C(\C)CC/C=C(\C)CC/C=C(\C)CC/C=C(\C)CCC=C(C)C)c(O)c1OC; InChIKey QNTNKSLOFHEFPK-UPTCCGCDSA-N

Synonyms: 2-[(2E,6E,10E,14E,18E,22E,26E,30E,34E)-3,7,11,15,19,23,27,31,35,39-decamethyltetraconta-2,6,10,14,18,22,26,30,34,38-decaen-1-yl]-5,6-dimethoxy-3-methylbenzene-1,4-diol; CoQ10H2; coenzyme Q10-H2; reduced coenzyme Q10; ubiquinol-10

MetaCyc CPD-9958; ChEBI 64183

Formed in:
- S-Adenosyl-L-methionine + 3-demethylubiquinol-10 <=> S-Adenosyl-homocysteine + H+ + ubiquinol(10) (rxn22120, EC 2.1.1.64)
- Quinate + Ubidecarenone => 5-Dehydroquinate + ubiquinol(10) (rxn35598, EC 1.1.5.8)
- H+ + Ubidecarenone + Reduced nicotinamide riboside => N-Ribosylnicotinamide + ubiquinol(10) (rxn35614, EC 1.10.99.2)
- H2O + Phenylacetyl-CoA + 2 Ubidecarenone => Phenylglyoxylyl-CoA + 2 ubiquinol(10) (rxn35641, EC 1.17.5.1)
- 2 H2S2O3 + Ubidecarenone <=> Tetrathionate + ubiquinol(10) (rxn35657, EC 1.8.5.2)
- H2O + D-Alanine + Ubidecarenone => NH3 + Pyruvate + ubiquinol(10) (rxn36675, EC 1.4.5.-)
- S-Dihydroorotate + Ubidecarenone => Orotate + ubiquinol(10) (rxn36699, EC 1.3.5.2)
- D-Lactate + Ubidecarenone => Pyruvate + ubiquinol(10) (rxn36708, EC 1.1.-.-)
- beta-D-Glucose + Ubidecarenone => Gluconolactone + ubiquinol(10) (rxn36728, EC 1.1.5.2)
- L-Malate + Ubidecarenone => Oxaloacetate + ubiquinol(10) (rxn36762, EC 1.1.5.4)
- NADH + H+ + Ubidecarenone => NAD + ubiquinol(10) (rxn36773, EC 1.6.5.2, 1.6.5.3)
- NADPH + H+ + Ubidecarenone => NADP + ubiquinol(10) (rxn36841, EC 1.6.5.2)
- Ethanol + Ubidecarenone => Acetaldehyde + ubiquinol(10) (rxn37036, EC 1.1.5.5)
- D-Proline + Ubidecarenone => H+ + 1-Pyrroline-2-carboxylate + ubiquinol(10) (rxn37043, EC 1.4.5.-)
- Formate + H+ + Ubidecarenone => CO2 + ubiquinol(10) (rxn37052, EC 1.1.5.6)
- Ubidecarenone + 9,9'-Di-cis-zeta-carotene => 7,9,9'-tricis-Neurosporene + ubiquinol(10) (rxn37057)
- Ubidecarenone + 7,9,9'-tricis-Neurosporene => 7,9,7',9'-Tetra-cis-lycopene + ubiquinol(10) (rxn37062)
- H2O + Pyruvate + Ubidecarenone => CO2 + Acetate + ubiquinol(10) (rxn37077, EC 1.2.5.1)
- H2O + Caffeine + Ubidecarenone => 1,3,7-Trimethyluric acid + ubiquinol(10) (rxn37084, EC 1.17.5.2)
- 2 Ubidecarenone + 9,9'-Di-cis-zeta-carotene => 7,9,7',9'-Tetra-cis-lycopene + 2 ubiquinol(10) (rxn37132, EC 1.3.5.6)
- Glycerol-3-phosphate + Ubidecarenone => Glycerone-phosphate + ubiquinol(10) (rxn37441, EC 1.1.5.3, 1.1.99.5)
- Shikimate + Ubidecarenone => 3-Dehydroshikimate + ubiquinol(10) (rxn37553, EC 1.1.5.8)
- Succinate + Ubidecarenone => Fumarate + ubiquinol(10) (rxn37563, EC 1.3.5.1)
- NADH [inside] + H+ [inside] + Na+ [inside] + Ubidecarenone [inside] => NAD [inside] + Na+ [outside] + ubiquinol(10) [inside] (rxn37571, EC 1.6.5.8)
- L-Lactate + Ubidecarenone => Pyruvate + ubiquinol(10) (rxn38894)
- 2 H+ + Ubidecarenone => ubiquinol(10) (rxn38985)
- 2 NADH + Ubidecarenone => 2 NAD + ubiquinol(10) (rxn39008, EC 1.6.99.5)
- H+ + Sulfite + H2S + Ubidecarenone <=> H2S2O3 + ubiquinol(10) (rxn50795)
- trans-4-Hydroxy-L-proline + Ubidecarenone => H+ + 3-Hydroxy-L-1-pyrroline-5-carboxylate + ubiquinol(10) (rxn53326)
- GSH + H+ + H2S + Ubidecarenone => S-Sulfanylglutathione + ubiquinol(10) (rxn55290)
Consumed in:
- Acceptor + ubiquinol(10) <=> Ubidecarenone + Donor-H2 (rxn25514)
- H+ + Nitrate + ubiquinol(10) <=> H2O + Nitrite + Ubidecarenone (rxn37047, EC 1.7.5.1, 1.7.99.4)
- O2 + Methane + ubiquinol(10) => H2O + Methanol + Ubidecarenone (rxn37119, EC 1.14.18.3)
- O2 + 2 ubiquinol(10) => 2 H2O + 2 Ubidecarenone (rxn37156, EC 1.10.3.11)
- O2 [inside] + 4 H+ [inside] + 2 ubiquinol(10) [inside] => 2 H2O [inside] + 4 H+ [outside] + 2 Ubidecarenone [inside] (rxn37453, EC 1.10.3.-)
- ubiquinol(10) + Oxidized-Ferroproteins <=> 2 H+ + Ubidecarenone + Reduced-Ferroproteins (rxn39009, EC 1.-.-.-)